# Lisuride
KEGG drug group DG00453

[Class]
Neuropsychiatric agent
DG01483  5-HT1A-receptor agonist
DG01472  Dopamine agonist
DG01468  Dopamine D2-receptor agonist
DG01964  Ergot alkaloid
DG01982  Antimigraine, ergot alkaloid

[Members]
D08132  Lisuride (INN)
D01462  Lisuride maleate (JAN)

[Comment]
ATC code: G02CB02 N02CA07
